Reaction: 1-18:1(9Z)-2-lysophosphatidylcholine + Triacylglycerol (16:0/16:0/18:2(9Z,12Z)) = Phosphatidylcholine(18:1(9Z)/18:2(9Z,12Z)) + 1,2-dihexadecanoyl-sn-glycerol
Not balanced or not checked.

The same reaction in each source database:
- BiGG: 1-18:1(9Z)-2-lysophosphatidylcholine + Triacylglycerol (16:0/16:0/18:2(9Z,12Z)) = 1,2-Diacyl-sn-glycerol (dihexadecanoyl, n-C16:0) + Phosphatidylcholine(18:1(9Z)/18:2(9Z,12Z))

Names: Phospholipid: diacylglycerol acyltransferase (16:0/16:0/18:2(9Z,12Z))

Source identifiers: BiGG PLDAGAT_PALM_PALM_LNA_PC_6_c
MetaNetX MNXR162065
